# hsa-miR-4795-5p

Organism: Mus musculus
Source: miRTarBase
Content: experimentally tested microRNA to target interactions; genes are those of the organism named

Weak evidence from HITS-CLIP聽, PMID 24038734 (2):
- Zfp106 (zinc finger protein 106)
- Map1b (microtubule-associated protein 1B)
